L3MBTL1 (Homo sapiens): relations recorded in Comparative Toxicogenomics Database
This database curates links between chemicals and genes. Its gene-to-gene pairs are inferred by rule, often only because both genes are linked to the same chemical, so the cited papers may not show a direct effect.

L3MBTL1 has its expression controlled by INS [PMID 28628672]; NOG [PMID 27188386].
L3MBTL1 is affected by 17beta-estradiol [PMID 22574217]; 2-palmitoylglycerol [PMID 37199045]; 3-isobutyl-1-methyl-7H-xanthine [PMID 28628672]; Aflatoxin B2 alpha [PMID 30157460]; CGP 52608 [PMID 28238834]; aflatoxin B1 [PMID 22100608, 30157460]; amiodarone [PMID 19774075]; avobenzone [PMID 31016361]; bisphenol A [PMID 31601247]; bisphenol F [PMID 28628672]; cisplatin [PMID 27392435]; clothianidin [PMID 31626844]; cyclosporin A [PMID 25562108]; dexamethasone [PMID 28628672]; dorsomorphin [PMID 27188386]; doxorubicin [PMID 29803840]; entinostat [PMID 27188386]; formaldehyde [PMID 23649840]; fulvestrant [PMID 31601247]; indometacin [PMID 28628672]; methylmercury chloride [PMID 28001369]; nickel atom [PMID 24768652, 25583101]; paracetamol [PMID 26690555]; raloxifene hydrochloride [PMID 19429434]; sunitinib [PMID 31533062].
L3MBTL1 is affected by tamoxifen [PMID 19429434]; trichostatin A [PMID 26272509, 27188386]; valproic acid [PMID 24383497, 26272509, 27188386, 28001369, 29154799].
L3MBTL1 is in a complex with RORA.